Enzyme: (4-{4-[2-(gamma-L-glutamylamino)ethyl]phenoxymethyl}furan-2-yl)methanamine synthase
EC 2.5.1.131
Class: Transferases > Transferring alkyl or aryl groups, other than methyl groups > Transferring alkyl or aryl groups, other than methyl groups (only sub-subclass identified to date)
Systematic name: [5-(aminomethyl)furan-3-yl]methyl-diphosphate:gamma-L-glutamyltyramine [5-(aminomethyl)furan-3-yl]methyltransferase
Also called: MfnF

[Reaction]
* [5-(aminomethyl)furan-3-yl]methyl diphosphate + gamma-L-glutamyltyramine = (4-{4-[2-(gamma-L-glutamylamino)ethyl]phenoxymethyl}furan-2-yl)methanamine + diphosphate

[Reactions in KEGG]
* [5-(Aminomethyl)furan-3-yl]methyl diphosphate + gamma-Glutamyltyramine <=> (4-{4-[2-(gamma-L-Glutamylamino)ethyl]phenoxymethyl}furan-2-yl)methanamine + Diphosphate (R11040)

[Substrates]
* [5-(aminomethyl)furan-3-yl]methyl diphosphate; gamma-L-glutamyltyramine

[Products]
* (4-{4-[2-(gamma-L-glutamylamino)ethyl]phenoxymethyl}furan-2-yl)methanamine; diphosphate

[Pathways]
* Methane metabolism (map00680)
* Metabolic pathways (map01100)

[Comment]
* The enzyme, isolated from the archaeon Methanocaldococcus jannaschii, participates in the biosynthesis of the methanofuran cofactor.

[Orthologs]
* (4-(4-[2-(gamma-L-glutamylamino)ethyl]phenoxymethyl)furan-2-yl)methanamine synthase (mfnF, K07072)

[History]
* EC 2.5.1.131 created 2015

[References]
* Wang Y et al. Identification of the Final Two Genes Functioning in Methanofuran Biosynthesis in Methanocaldococcus jannaschii. J Bacteriol 197:2850-8 (2015) PMID:26100040
